Model of VA metabolism in neonatal rat lung
Acidic retinoids synergize with vitamin A to enhance retinol uptake and STRA6, LRAT, and CYP26B1 expression in neonatal lung. Lili Wu, et al. J Lipid Res. 2010 Feb;51(2):378-387. PMC2803240, F8

Model of VA metabolism in neonatal rat lung. The four panels represent the observed and proposed pathways of retinoid uptake, esterification, and oxidative metabolism in the lungs of neonates treated with RA for 6 h (A) and 12 h (B), and with Am580 for 6 h (C) and 12 h (D). Changes in gene expression represent the effects of the acidic retinoids, with and without VA, while retinol uptake and RE formation represent the treatments that included VA. A: When RA is administered to neonatal rats with a supplement of VA, RA upregulates the expression of LRAT and CYP26B1 to the same extent at 6 h, with the flow of retinol to RE formation or to polar metabolites kept in a balance. More dietary retinol is taken up by lung tissue due to upregulation of STRA6 and elevated plasma retinol at 6 h. B: At 12 h, RA is metabolized by CYP26B1. Although the biological activity of RA has declined, the pathway is still balanced as STRA6, LRAT, and CYP26B1 have all returned to basal levels. C: When Am580 is administered to neonatal rats with a supplement of VA, LRAT expression is induced to a higher level than CYP26B1 at 6 h, favoring RE formation. D: At 12 h, Am580 continues to exert its regulatory activity due to its resistance to oxidative metabolism, and CYP26B1 is dramatically upregulated, to a higher extent than LRAT. Thus, the pathway is unbalanced and retinoid metabolism flows toward the oxidative direction. The decline in the size of the lung RE pool suggests that retinol, released from the RE pool, is either oxidized directly to polar metabolites such as 4-oxo-retinol (denoted as “?” in D) or first oxidized to RA and then to polar metabolites of RA for elimination.

Candidate Homo sapiens genes, from OCR of the figure and alias matching: LRAT, CYP26B1, STRA6
